Curated chemical-gene interactions, Comparative Toxicogenomics Database
Organism: Xenopus laevis

The compound results in increased expression of mRNA:
- ACVR2A, ADAM22, ADORA1, AIFM3, ALDOB.L, AMBP, BAG6.L, BMP7, CAP1, CAST.L, CCNB2, CCNH, CDK7, COL1A2, CSNK1A1, DNTT, EEF1A1, EPC1, FABP2, FGF3, FOS, FOXD1, FOXE3, FOXG1B, FSHR, FTH1, GLI2, HBB, HSP30, HTR1A, ID2, ING1, ING2, IRS2, IRX3, LMNB1, MAP2K3, MCM2, MMP2, MMP21, MYC, MYF5, NFIC, NKX2-2, PAX2, PIK3CA, PRKDC, RARA, RB1, THDL17.L, THDL20.L, TMEFF1, VLDLR, WT1.L (PMID 17403546)
- AMDHD1, ARG2.S, ATP2B4, CALB1.L, CALB1.S, EEF1A1O.S, EMP1, HSBP1.S, HSPB8, HTRA1, IYD, IZUMO1R, KRT16, MAMDC2, MEX3B, MMP11, MMP13, MMP24, NFIX, OLFM4, PAAF1, PRDM4, RAB30, SLC34A2.L, SLC41A3, SMOX, SULT1A1, TGM2, TIMP2, TUBB2B (PMID 19228888)
- DIO3.L, DLL1.L, HES1.L, HES4.L, LGR5.L, MMP11.L, NOTCH1.S (PMID 29323886)
- BETATUB56D, CCND2, CDK1, HDAC9, TUBA1B, TUBB4B (PMID 17399805)
- DIO3, KLF9 (PMID 33681995)
- KLF9.L, MMP1 (PMID 21523860)
- KLF9.S, THRA (PMID 16289343)
- MMP13L.S (PMID 35164063)
- THIBZ.S (PMID 16627555)
- THRA.L (PMID 23112079)
- THRB (PMID 16179385)
- THRB.L (PMID 24819616)
- THRB.S (PMID 29294139)
- TUBB2B.S (PMID 22968643)

The compound results in decreased expression of mRNA:
- AIFM3, BCAR3, CPO, CTH, DHRS7, GATM, GCK, GCNT1, GCNT3, GRAMD2B.L, HES5.10.L, KCNJ15, KLF17, MREG, NPPC, NPR3, PAFAH2, PCSK9, PTGR1.L, SHMT2, SLC22A6, SLC6A19, ST3GAL8.L, TMEM100, TRIM2, TXNRD1, UCP3, WNT5B (PMID 19228888)
- ALDOC, DPF2, FOXD1, MYBL2, NCOA2, NGF, REST (PMID 17399805)
- CALB1, FZD7, LMNB1, MMP9, TMEFF1 (PMID 17403546)
- DIO1.L, POU5F3.L, SOX2.L (PMID 22968643)
- DIO1, SLC16A2 (PMID 36768911)
- GJA1, KRT62.L (PMID 21523860)
- UGT1A1, UGT1A6 (PMID 22086976)
- FABP2.L (PMID 24819616)
- MSI1.S (PMID 34289950)
- RXRG (PMID 16905155)
- TSHB (PMID 33681995)

The compound affects the expression of mRNA:
- CCNB1, DLL3, DLX2, LDHBA, MBD3, NR3C2, NR5A1, POU2F1, PPARB, TACC3, TPM4.S (PMID 17403546)
- MECP2.S (PMID 36768911)
- RXRG (PMID 21544203)

The compound binds to protein:
- THRB, TTR (PMID 16627555)
- THRA (PMID 22086976)

The compound results in increased expression of protein:
- CYP1A1 (PMID 12657491)
- TUBB2B.S (PMID 22968643)

The compound results in decreased expression of protein:
- MSI1.S (PMID 34289950)

The compound results in increased activity of protein:
- THRB (PMID 28728110)

Interactions in context:
- bisphenol A inhibits the reaction [the compound results in decreased expression of AIFM3 mRNA] (PMID 19228888)
- bisphenol A inhibits the reaction [the compound results in increased expression of AMDHD1 mRNA] (PMID 19228888)
- the compound inhibits the reaction [[6-fluorotestosterone co-treated with Norgestrel] binds to and results in increased activity of AR.L protein] (PMID 33049310)
- bisphenol A inhibits the reaction [the compound results in increased expression of ATP2B4 mRNA] (PMID 19228888)
- bisphenol A inhibits the reaction [the compound results in decreased expression of BCAR3 mRNA] (PMID 19228888)
- bisphenol A inhibits the reaction [the compound results in decreased expression of CTH mRNA] (PMID 19228888)
- the compound promotes the reaction [Tetrachlorodibenzodioxin results in increased expression of CYP1A1.S mRNA] (PMID 29294139)
- bisphenol A inhibits the reaction [the compound results in decreased expression of DHRS7 mRNA] (PMID 19228888)
- [naphthalene co-treated with Ethylene Glycol co-treated with terics co-treated with Octoxynol] inhibits the reaction [the compound results in increased expression of DIO3 mRNA] (PMID 33681995)
- 4,4'-bisphenol F inhibits the reaction [the compound results in increased expression of DIO3.L mRNA] (PMID 29323886)
- bisphenol A inhibits the reaction [the compound results in increased expression of DIO3.L mRNA] (PMID 35164063)
- tetrabromobisphenol A inhibits the reaction [the compound results in increased expression of DIO3.L mRNA] (PMID 35164063)
- 4,4'-bisphenol F inhibits the reaction [the compound results in increased expression of DLL1.L mRNA] (PMID 29323886)
- bisphenol A inhibits the reaction [the compound results in increased expression of EEF1A1O.S mRNA] (PMID 19228888)
- the compound binds to and results in increased activity of ESR1.L protein (PMID 33049310)
- the compound binds to and results in increased activity of ESR2.L protein (PMID 33049310)
- bisphenol A inhibits the reaction [the compound results in decreased expression of GCK mRNA] (PMID 19228888)
- 4,4'-bisphenol F affects the reaction [the compound results in increased expression of HES1.L mRNA] (PMID 29323886)
- 4,4'-bisphenol F inhibits the reaction [the compound results in increased expression of HES4.L mRNA] (PMID 29323886)
- bisphenol A inhibits the reaction [the compound results in increased expression of HSPB8 mRNA] (PMID 19228888)
- bisphenol A inhibits the reaction [the compound results in increased expression of HTRA1 mRNA] (PMID 19228888)
- bisphenol A inhibits the reaction [the compound results in increased expression of IZUMO1R mRNA] (PMID 19228888)
- bisphenol A inhibits the reaction [the compound results in decreased expression of KLF17 mRNA] (PMID 19228888)
- Ethylene Glycol inhibits the reaction [the compound results in increased expression of KLF9 mRNA] (PMID 33681995)
- [naphthalene co-treated with Ethylene Glycol co-treated with terics co-treated with Octoxynol] inhibits the reaction [the compound results in increased expression of KLF9 mRNA] (PMID 33681995)
- Octoxynol inhibits the reaction [the compound results in increased expression of KLF9 mRNA] (PMID 33681995)
- 4,4'-bisphenol F inhibits the reaction [the compound results in increased expression of KLF9.L mRNA] (PMID 29323886)
- 4-OH-2',3,3',4',5'-pentachlorobiphenyl inhibits the reaction [the compound results in increased expression of KLF9.L mRNA] (PMID 21523860)
- bisphenol A inhibits the reaction [the compound results in increased expression of KLF9.L mRNA] (PMID 35164063)
- tetrabromobisphenol A inhibits the reaction [the compound results in increased expression of KLF9.L mRNA] (PMID 35164063)
- Tetrachlorodibenzodioxin promotes the reaction [the compound results in increased expression of KLF9.L mRNA] (PMID 29294139)
- [the compound co-treated with Tetrachlorodibenzodioxin co-treated with Corticosterone] results in increased expression of KLF9.L mRNA (PMID 35172007)
- [the compound co-treated with Tetrachlorodibenzodioxin] results in increased expression of KLF9.L mRNA (PMID 35172007)
- bisphenol A inhibits the reaction [the compound results in increased expression of KRT16 mRNA] (PMID 19228888)
- 4,4'-bisphenol F inhibits the reaction [the compound results in increased expression of LGR5.L mRNA] (PMID 29323886)
- bisphenol A inhibits the reaction [the compound results in increased expression of MAMDC2 mRNA] (PMID 19228888)
- bisphenol A inhibits the reaction [the compound results in increased expression of MMP11 mRNA] (PMID 19228888)
- 4,4'-bisphenol F inhibits the reaction [the compound results in increased expression of MMP11.L mRNA] (PMID 29323886)
- bisphenol A inhibits the reaction [the compound results in increased expression of MMP11.L mRNA] (PMID 35164063)
- tetrabromobisphenol A inhibits the reaction [the compound results in increased expression of MMP11.L mRNA] (PMID 35164063)
- 4-OH-2',3,3',4',5'-pentachlorobiphenyl inhibits the reaction [the compound results in increased expression of MMP13 mRNA] (PMID 21523860)
- bisphenol A inhibits the reaction [the compound results in increased expression of MMP13 mRNA] (PMID 19228888)
- bisphenol A inhibits the reaction [the compound results in increased expression of MMP13L.S mRNA] (PMID 35164063)
- tetrabromobisphenol A inhibits the reaction [the compound results in increased expression of MMP13L.S mRNA] (PMID 35164063)
- bisphenol A inhibits the reaction [the compound results in increased expression of MMP2 mRNA] (PMID 19228888)
- bisphenol A inhibits the reaction [the compound results in increased expression of MMP24 mRNA] (PMID 19228888)
- bisphenol A inhibits the reaction [the compound results in decreased expression of MREG mRNA] (PMID 19228888)
- pyriproxyfen metabolite inhibits the reaction [the compound results in increased expression of MSI1.S mRNA] (PMID 34289950)
- pyriproxyfen metabolite inhibits the reaction [the compound results in increased expression of MSI1.S protein] (PMID 34289950)
- the compound inhibits the reaction [Dibutyl Phthalate promotes the reaction [THRB protein binds to NCOR2 protein]] (PMID 21544203)
- the compound inhibits the reaction [monobutyl phthalate promotes the reaction [THRB protein binds to NCOR2 protein]] (PMID 21544203)
- bisphenol A inhibits the reaction [the compound results in increased expression of NFIX mRNA] (PMID 19228888)
- 4,4'-bisphenol F inhibits the reaction [the compound results in increased expression of NOTCH1.S mRNA] (PMID 29323886)
- bisphenol A inhibits the reaction [the compound results in decreased expression of NPPC mRNA] (PMID 19228888)
- bisphenol A inhibits the reaction [the compound results in decreased expression of NPR3 mRNA] (PMID 19228888)
- bisphenol A inhibits the reaction [the compound results in increased expression of OLFM4 mRNA] (PMID 19228888)
- bisphenol A inhibits the reaction [the compound results in increased expression of PAAF1 mRNA] (PMID 19228888)
- bisphenol A inhibits the reaction [the compound results in decreased expression of PAFAH2 mRNA] (PMID 19228888)
- bisphenol A inhibits the reaction [the compound results in decreased expression of PCSK9 mRNA] (PMID 19228888)
- tetrabromobisphenol A inhibits the reaction [the compound results in decreased expression of POU5F3.L mRNA] (PMID 22968643)
- bisphenol A inhibits the reaction [the compound results in increased expression of RAB30 mRNA] (PMID 19228888)
- Dexamethasone promotes the reaction [the compound results in decreased expression of RXRG mRNA] (PMID 8674831)
- bisphenol A inhibits the reaction [the compound results in decreased expression of SHMT2 mRNA] (PMID 19228888)
- bisphenol A inhibits the reaction [the compound results in decreased expression of SLC22A6 mRNA] (PMID 19228888)
- bisphenol A inhibits the reaction [the compound results in decreased expression of SLC6A19 mRNA] (PMID 19228888)
- bisphenol A inhibits the reaction [the compound results in decreased expression of ST3GAL8.L mRNA] (PMID 19228888)
- bisphenol A inhibits the reaction [the compound results in increased expression of TGM2 mRNA] (PMID 19228888)
- 2,2',4,4'-tetrabromodiphenyl ether inhibits the reaction [the compound results in increased expression of THIBZ.S mRNA] (PMID 35164063)
- 4,4'-bisphenol F inhibits the reaction [the compound results in increased expression of THIBZ.S mRNA] (PMID 29323886)
- benzophenone inhibits the reaction [the compound results in increased expression of THIBZ.S mRNA] (PMID 35164063)
- bisphenol A inhibits the reaction [the compound results in increased expression of THIBZ.S mRNA] (PMID 19228888, 35164063)
- oxybenzone inhibits the reaction [the compound results in increased expression of THIBZ.S mRNA] (PMID 35164063)
- Polybrominated Biphenyls inhibits the reaction [the compound results in increased expression of THIBZ.S mRNA] (PMID 16627555)
- tetrabromobisphenol A inhibits the reaction [the compound results in increased expression of THIBZ.S mRNA] (PMID 22968643, 35164063)
- triclocarban inhibits the reaction [the compound results in increased expression of THIBZ.S mRNA] (PMID 35164063)
- Triclosan inhibits the reaction [the compound results in increased expression of THIBZ.S mRNA] (PMID 35164063)
- the compound promotes the reaction [N-benzoylalanine results in increased expression of THIBZ.S mRNA] (PMID 35164063)
- 2,4,6-triiodophenol inhibits the reaction [the compound binds to THR protein] (PMID 15590892)
- 2,4,6-triiodophenol inhibits the reaction [the compound results in increased expression of THR mRNA] (PMID 15590892)
- 2-isopropylphenol inhibits the reaction [the compound binds to THR protein] (PMID 15590892)
- 2-isopropylphenol inhibits the reaction [the compound results in increased expression of THR mRNA] (PMID 15590892)
- 2-tert-butylphenol inhibits the reaction [the compound binds to THR protein] (PMID 15590892)
- 2-tert-butylphenol inhibits the reaction [the compound results in increased expression of THR mRNA] (PMID 15590892)
- 3,3'-dichlorobisphenol A inhibits the reaction [the compound binds to THR protein] (PMID 15590892)
- 4-nonylphenol analog inhibits the reaction [the compound binds to THR protein] (PMID 15590892)
- 4-nonylphenol inhibits the reaction [the compound binds to THR protein] (PMID 15590892)
- bisphenol A analog inhibits the reaction [the compound binds to THR protein] (PMID 15590892)
- bisphenol A analog inhibits the reaction [the compound results in increased expression of THR mRNA] (PMID 15590892)
- bisphenol A inhibits the reaction [the compound binds to THR protein] (PMID 15590892)
- tetrachlorodian inhibits the reaction [the compound binds to THR protein] (PMID 15590892)
- bisphenol A inhibits the reaction [the compound results in increased expression of THRA mRNA] (PMID 16905155)
- tetrabromobisphenol A inhibits the reaction [the compound binds to THRA protein] (PMID 22086976)
- the compound binds to and results in increased activity of THRA.L protein (PMID 33049310)
- 4-OH-2',3,3',4',5'-pentachlorobiphenyl inhibits the reaction [the compound results in increased expression of THRB mRNA] (PMID 21523860)
- [bisphenol A affects the susceptibility to the compound] which results in decreased activity of THRB protein (PMID 28728110)
- bisphenol A inhibits the reaction [the compound results in increased expression of THRB mRNA] (PMID 16905155)
- butylbenzyl phthalate inhibits the reaction [the compound results in increased expression of THRB mRNA] (PMID 16179385)
- [Chlorpyrifos affects the susceptibility to the compound] which results in increased activity of THRB protein (PMID 28728110)
- Dexamethasone promotes the reaction [the compound results in increased expression of THRB mRNA] (PMID 8674831)
- Dibutyl Phthalate inhibits the reaction [the compound results in increased expression of THRB mRNA] (PMID 16179385)
- [Diclofenac affects the susceptibility to the compound] which results in decreased activity of THRB protein (PMID 28728110)
- Dicofol inhibits the reaction [the compound results in increased expression of THRB mRNA] (PMID 16179385)
- dicyclohexyl phthalate inhibits the reaction [the compound results in increased expression of THRB mRNA] (PMID 16179385)
- Ethylene Glycol inhibits the reaction [the compound results in increased expression of THRB mRNA] (PMID 33681995)
- ioxynil inhibits the reaction [the compound results in increased expression of THRB mRNA] (PMID 16179385)
- [Mefenamic Acid affects the susceptibility to the compound] which results in increased activity of THRB protein (PMID 28728110)
- [naphthalene co-treated with Ethylene Glycol co-treated with terics co-treated with Octoxynol] inhibits the reaction [the compound results in increased expression of THRB mRNA] (PMID 33681995)
- Octoxynol inhibits the reaction [the compound results in increased expression of THRB mRNA] (PMID 33681995)
- Pentachlorophenol inhibits the reaction [the compound results in increased expression of THRB mRNA] (PMID 16179385)
- Polybrominated Biphenyls inhibits the reaction [the compound binds to THRB protein] (PMID 16627555)
- tetrabromobisphenol A inhibits the reaction [the compound results in increased expression of THRB mRNA] (PMID 16290818)
- Tetrachlorodibenzodioxin promotes the reaction [the compound results in increased expression of THRB.L mRNA] (PMID 29294139)
- 4,4'-bisphenol F inhibits the reaction [the compound results in increased expression of THRB.S mRNA] (PMID 29323886)
- bisphenol A inhibits the reaction [the compound results in increased expression of THRB.S mRNA] (PMID 35164063)
- tetrabromobisphenol A inhibits the reaction [the compound results in increased expression of THRB.S mRNA] (PMID 35164063)
- Tetrachlorodibenzodioxin promotes the reaction [the compound results in increased expression of THRB.S mRNA] (PMID 29294139)
- bisphenol A inhibits the reaction [the compound results in increased expression of TIMP2 mRNA] (PMID 19228888)
- bisphenol A inhibits the reaction [the compound results in decreased expression of TMEM100 mRNA] (PMID 19228888)
- bisphenol A inhibits the reaction [the compound results in decreased expression of TRIM2 mRNA] (PMID 19228888)
- [naphthalene co-treated with Ethylene Glycol co-treated with terics co-treated with Octoxynol] inhibits the reaction [the compound results in decreased expression of TSHB mRNA] (PMID 33681995)
- 2,4,6-triiodophenol inhibits the reaction [the compound binds to TTR protein] (PMID 15590892)
- 2-isopropylphenol inhibits the reaction [the compound binds to TTR protein] (PMID 15590892)
- 2-tert-butylphenol inhibits the reaction [the compound binds to TTR protein] (PMID 15590892)
- 3,3'-dichlorobisphenol A inhibits the reaction [the compound binds to TTR protein] (PMID 15590892)
- 4-nonylphenol analog inhibits the reaction [the compound binds to TTR protein] (PMID 15590892)
- 4-nonylphenol inhibits the reaction [the compound binds to TTR protein] (PMID 15590892)
- bisphenol A analog inhibits the reaction [the compound binds to TTR protein] (PMID 15590892)
- bisphenol A inhibits the reaction [the compound binds to TTR protein] (PMID 15590892)
- Polybrominated Biphenyls inhibits the reaction [the compound binds to TTR protein] (PMID 16627555)
- tetrachlorodian inhibits the reaction [the compound binds to TTR protein] (PMID 15590892)
- bisphenol A inhibits the reaction [the compound results in increased expression of TUBB2B mRNA] (PMID 19228888)
- bisphenol A inhibits the reaction [the compound results in decreased expression of UCP3 mRNA] (PMID 19228888)
- the compound promotes the reaction [Tetrachlorodibenzodioxin results in increased expression of UGT1A6.S mRNA] (PMID 29294139)
- bisphenol A inhibits the reaction [the compound results in decreased expression of WNT5B mRNA] (PMID 19228888)

Effects on cell and tissue processes:
- the compound results in increased anatomical structure regression, in Tail (PMID 29294139)
- Cyclosporine inhibits the reaction [the compound results in increased apoptotic process], in Intestines, Epithelial Cells (PMID 9212079)
- the compound results in increased apoptotic process, in Intestines, Epithelial Cells (PMID 9212079)
- 4,4'-bisphenol F affects the reaction [[the compound results in increased metamorphosis] which results in increased digestive tract morphogenesis], in Body Regions (PMID 29323886)
- [the compound results in increased metamorphosis] which results in increased digestive tract morphogenesis, in Body Regions (PMID 29323886)
- Amiodarone inhibits the reaction [the compound results in increased hindlimb morphogenesis], in Body Regions (PMID 32956954)
- the compound results in increased hindlimb morphogenesis, in Body Regions (PMID 32956954)
- 4,4'-bisphenol F affects the reaction [the compound results in increased metamorphosis], in Body Regions (PMID 29323886)
- the compound results in increased metamorphosis, in Body Regions (PMID 29323886)
- [bifenthrin results in increased negative regulation of thyroid hormone generation] which results in decreased abundance of the compound, in Tissues (PMID 31276910)
- [triphenyltin hydroxide results in increased negative regulation of thyroid hormone generation] which results in decreased abundance of the compound, in Embryo, Nonmammalian (PMID 31476497)
- [vendex results in increased negative regulation of thyroid hormone generation] which results in decreased abundance of the compound, in Embryo, Nonmammalian (PMID 31476497)
- 4,4'-bisphenol F inhibits the reaction [the compound results in increased post-embryonic body morphogenesis], in Body Regions (PMID 29323886)
- the compound results in increased post-embryonic body morphogenesis, in Body Regions (PMID 29323886)
- Tetrachlorodibenzodioxin inhibits the reaction [the compound results in increased post-embryonic hindlimb morphogenesis], in Hindlimb (PMID 29294139)
- the compound results in increased post-embryonic hindlimb morphogenesis, in Hindlimb (PMID 29294139)
- [2-(4-(6-chloro-1,3-benzoxazol-2-yloxy)phenoxy)-2'-fluoro-N-methylpropionanilide affects thyroid hormone metabolic process] which results in decreased abundance of the compound (PMID 34126306)
- [triadimefon affects thyroid hormone metabolic process] which results in decreased abundance of the compound, in Thyroid Gland (PMID 31743868)
- [triadimefon metabolite affects thyroid hormone metabolic process] which results in decreased abundance of the compound, in Thyroid Gland (PMID 31743868)

Compound: Triiodothyronine (MeSH D014284)
